Text mining of the figure suggests these Homo sapiens genes: SMAD2, CDH1, CDH2, WNT5B, WNT4

Caption: Model of thymic epithelial cell mesenchymal transition. Activation of the TGF-β signaling pathway contributes to the upregulation of mesenchymal markers by phosphorylating smad protein, such as N-cadherin, vimentin, and fibronectin, the downregulation of the epithelial markers (E-cadherin). Moreover, histone demethylase Jmjd3 can promote the formation of EMT via suppressing the activity of H3K27me3. The Wnt signaling pathway can hinder the age-related thymic adipogenesis by suppressing PPARγ expression. EMT, epithelial-mesenchymal transition; PPARγ, peroxisome proliferators-activated receptors
Paper: Epigenetic modifications in thymic epithelial cells: an evolutionary perspective for thymus atrophy. Cexun Hu, et al. Clin Epigenetics. 2021;13:210. PMC8612001, F3
Pathway figure: Epigenetic modifications in thymic epithelial cells: an evolutionary perspective for thymus atrophy
